Pathway: isopentenyl diphosphate biosynthesis via DXP pathway
Organism: Pseudomonas syringae pv. tomato (strain ATCC BAA-871 / DC3000)

Class: Isoprenoid biosynthesis

Sub-pathway: isopentenyl diphosphate from 1-deoxy-D-xylulose 5-phosphate
Step 1 of 6: 1-deoxy-D-xylulose 5-phosphate reductoisomerase, gene dxr (PSPTO_1540), UniProt Q886N7, EC 1.1.1.267
  1-deoxy-D-xylulose 5-phosphate + NADPH + H(+) => 2-C-methyl-D-erythritol 4-phosphate + NADP(+) [RHEA:13717]
  Cofactors: Mg(2+), Mn(2+)
  Function: Catalyzes the NADPH-dependent rearrangement and reduction of 1-deoxy-D-xylulose-5-phosphate (DXP) to 2-C-methyl-D-erythritol 4-phosphate (MEP).
  Evidence for the pathway: by sequence model
Step 2 of 6: 2-C-methyl-D-erythritol 4-phosphate cytidylyltransferase, gene ispD (PSPTO_1556), UniProt Q886M1, EC 2.7.7.60
  2-C-methyl-D-erythritol 4-phosphate + CTP + H(+) = 4-CDP-2-C-methyl-D-erythritol + diphosphate [RHEA:13429]
  Function: Catalyzes the formation of 4-diphosphocytidyl-2-C-methyl-D-erythritol from CTP and 2-C-methyl-D-erythritol 4-phosphate (MEP).
  Evidence for the pathway: by sequence model
Step 3 of 6: 4-diphosphocytidyl-2-C-methyl-D-erythritol kinase, gene ispE (PSPTO_1105), UniProt Q888C5, EC 2.7.1.148
  4-CDP-2-C-methyl-D-erythritol + ATP = 4-CDP-2-C-methyl-D-erythritol 2-phosphate + ADP + H(+) [RHEA:18437]
  Function: Catalyzes the phosphorylation of the position 2 hydroxy group of 4-diphosphocytidyl-2C-methyl-D-erythritol.
  Evidence for the pathway: by sequence model
Step 4 of 6: 2-C-methyl-D-erythritol 2,4-cyclodiphosphate synthase, gene ispF (PSPTO_1560), UniProt Q886L7, EC 4.6.1.12
  4-CDP-2-C-methyl-D-erythritol 2-phosphate = 2-C-methyl-D-erythritol 2,4-cyclic diphosphate + CMP [RHEA:23864]
  Cofactors: a divalent metal cation
  Evidence for the pathway: by sequence model
Step 5 of 6: 4-hydroxy-3-methylbut-2-en-1-yl diphosphate synthase (flavodoxin), gene ispG (PSPTO_1434), UniProt Q886Z0, EC 1.17.7.3
  (2E)-4-hydroxy-3-methylbut-2-enyl diphosphate + oxidized [flavodoxin] + H2O + 2 H(+) = 2-C-methyl-D-erythritol 2,4-cyclic diphosphate + reduced [flavodoxin] [RHEA:43604]
  Cofactors: [4Fe-4S] cluster
  Function: Converts 2C-methyl-D-erythritol 2,4-cyclodiphosphate (ME-2,4cPP) into 1-hydroxy-2-methyl-2-(E)-butenyl 4-diphosphate.
  Evidence for the pathway: by sequence model
Step 6 of 6: 4-hydroxy-3-methylbut-2-enyl diphosphate reductase, gene ispH (PSPTO_0809), UniProt Q889E1, EC 1.17.7.4
  isopentenyl diphosphate + 2 oxidized [2Fe-2S]-[ferredoxin] + H2O = (2E)-4-hydroxy-3-methylbut-2-enyl diphosphate + 2 reduced [2Fe-2S]-[ferredoxin] + 2 H(+) [RHEA:24488]
  dimethylallyl diphosphate + 2 oxidized [2Fe-2S]-[ferredoxin] + H2O = (2E)-4-hydroxy-3-methylbut-2-enyl diphosphate + 2 reduced [2Fe-2S]-[ferredoxin] + 2 H(+) [RHEA:24825]
  Cofactors: [4Fe-4S] cluster
  Evidence for the pathway: by sequence model
